Complement in metabolic disease: metaflammation and a two-edged sword
Complement in metabolic disease: metaflammation and a two-edged sword. B. C. King, et al. Semin Immunopathol. 2021;43(6):829-841. PMC8613079, F1

Pathways of complement activation. A The classical and lectin pathways are activated by the PRRs, C1Q and MBL/ficolins respectively, which recognise PAMPs and DAMPS such as bound antibodies, dead cells and foreign or altered carbohydrates. PRR-associated proteases cleave C2 and C4, which form the C3 convertase, and subsequently cleave C3 into C3b and the anaphylatoxin C3a. C3b itself associates with C4bC2b to form the C5 convertase, which cleaves C5 into the potent anaphylatoxin C5a, and C5b. C5b then associates with complement components 6-9. Poly-C9 forms a membrane-breaching pore that can directly lyse gram-negative bacteria. B The alternative pathway is initiated by spontaneous hydrolysis of C3 to C3H2O, to which FB can bind. Subsequent conformational changes allow serum protease FD cleave FB to Bb, and C3H2OBb is the initial alternative pathway C3 convertase. FB also forms a convertase with subsequent C3b products, causing amplification unless regulated by FH. Incorporation of C3b into the C3 convertase allows cleavage of C5, ultimately leading to MAC formation. The alternative pathway is also involved in amplification of the classical and lectin pathways. Previously, C2b was referred to as C2a (). For further details, see text

Possible Homo sapiens genes, matched automatically to the figure's text: C3, C2, C5
Possible Mus musculus genes, matched automatically to the figure's text: C3, C2, fd
